Ifna9 (MGI:MGI:107659)
GO-CAM causal activity model. Organism: Mus musculus.

Annotated activities:
- Ifna9 acts causally upstream of or within natural killer cell activation involved in immune response [PMID 19130550]
- Ifna9 acts causally upstream of or within defense response to virus [PMID 19130550]
Other statements:
- Ifna9 (located in extracellular region) [PMID 19130550]